Automatic matches of the figure's words to Homo sapiens gene names (unchecked): EGFR, GRB2, MT-CO2

Caption: Site-specific phosphorylation of EGFR dictates its subcellular localization and oncogenic signaling. Upon ligand binding and dimerization, EGFR undergoes autophosphorylation, activating multiple oncogenic pathways such as the RAS-RAF-MAPK, PI3K-AKT, and JAK-STAT signaling, which drive cellular proliferation, migration, invasion and angiogenesis. Importantly, phosphorylation by specific kinases directs the trafficking of EGFR to distinct subcellular compartments. For instance, phosphorylation at serine 991, tyrosine 998, serine 1039, and tyrosine 1041 promotes its membrane localization or internalization. c-Src-mediated phosphorylation at Y845 facilitates mitochondrial localization, which induces mitochondrial fission and enhances cell motility. In contrast, SFK-mediated phosphorylation at Y1101 enables nuclear translocation, where EGFR functions as a transcriptional regulator. Meanwhile, CBL-mediated phosphorylation at Y1045 targets EGFR for lysosomal degradation. Created in BioRender. LIAN, J. (2026) https://BioRender.com/phddwmk. EGFR: Epidermal growth factor receptor; RAS: rat sarcoma virus; RAF: rapidly accelerated fibrosarcoma; MAPK: mitogen-activated protein kinase; PI3K: phosphatidylinositol 3-kinase; AKT: protein kinase B (PKB); JAK: Janus kinase; STAT: signal transducer and activator of transcription; SFKs: Src-family kinase; c-Cbl: Casitas B-lineage lymphoma proto-oncogene; Grb2: growth factor receptor-bound protein 2; PLCγ: phospholipase C gamma; PKC: protein kinase C; c-Src: SRC proto-oncogene, non-receptor tyrosine kinase; COX II: cytochrome c oxidase subunit II; Mfn1: Mitofusin 1; COX2: Cyclooxygenase-2; iNOS: inducible nitric oxide synthase; B-Myb: B-Myb transcription factor; Aurora-A: aurora kinase A; c-Myc: MYC proto-oncogene protein
Paper: From EGFR PTM network to TKI resistance: spatial subtypes and targeting in lung cancer. Birou Lai, et al. Cancer Drug Resist. 2026;9(NA). PMC13103255, F2
Pathway figure: Site-specific phosphorylation of EGFR dictates its subcellular localization and oncogenic signaling
